SCOC (Homo sapiens): relations recorded in Comparative Toxicogenomics Database
Gene-to-gene relations here were derived automatically, often by joining two papers through a shared chemical. They need not mean that one gene acts on the other.

SCOC has its expression controlled by INS [PMID 28628672]; TP53 [PMID 19946333].
SCOC is affected by 17beta-estradiol [PMID 23019147]; 2-methylcholine [PMID 21179406]; 3-isobutyl-1-methyl-7H-xanthine [PMID 28628672]; 4,4'-sulfonyldiphenol [PMID 31601247]; CGP 52608 [PMID 28238834]; Gold [PMID 25523186]; aflatoxin B1 [PMID 27153756]; aflatoxin M1 [PMID 30928695]; antimycin A [PMID 33512557]; benzo[a]pyrene [PMID 27901495]; bisphenol A [PMID 31601247, 37567409]; bisphenol F [PMID 28628672]; calcitriol [PMID 16002434]; chloropicrin [PMID 26352163]; copper(II) sulfate [PMID 19549813]; cyclosporin A [PMID 25562108]; dexamethasone [PMID 28628672]; dicrotophos [PMID 28302478]; fulvestrant [PMID 31601247]; indometacin [PMID 28628672]; ivermectin [PMID 32959892]; lead(0) [PMID 28903495]; ozone [PMID 35430440]; perfluorooctane-1-sulfonic acid [PMID 27153767]; picoxystrobin [PMID 33512557].
SCOC is affected by rotenone [PMID 33512557]; tebufenpyrad [PMID 33512557]; temozolomide [PMID 31758290]; thimerosal [PMID 27188386]; titanium dioxide [PMID 34973136]; valproic acid [PMID 25979313]; vorinostat [PMID 27188386]; zoledronic acid [PMID 20977926].
SCOC is in a complex with RORA.